Slc35e2 (MGI:MGI:2444240)
Organism: Mus musculus
Type: Gene Ontology causal activity model

Annotated activities:
- Slc35e2 acts causally upstream of or within blastocyst hatching [mutant phenotype: PMID 27869233]